# Anileridine (PW125962)

Organism: Homo sapiens
Category: Drug Action

## Summary
Anileridine is an opioid analgesic that is most commonly used to treat pain varying from moderate to severe in intensity. Mainly in practice, it is to alleviate pain from narcotic substances as it acts upon the central nervous system to relieve pain one might experience from withdrawal. Anileridine is an analog of pethidine (another synthetic opioid pain medication that is a part of the class of phenylpiperidine). The mechanism of action is elicited by the binding of Anileridine with mu-opioid receptors that are coupled with Gi protein-coupled receptors. This causes the hydrolysis of GTP to GDP of the G protein leading to the downstream cascade of decreasing adenylate cyclase activity in turn decreasing available cAMP concentration. cAMP levels decreasing inhibits the release of nociceptive neurotransmitters such as substance P, GABA, dopamine, acetylcholine, and norepinephrine, not only this but inhibiting the release of hormones such as vasopressin, somatostatin, insulin, and glucagon. Anileridine continues to elicit its inhibitory effects by causing hyperpolarization leading to reduced neuronal excitability by closing N-type voltage calcium channels and opening calcium-dependent inwardly rectifying potassium channels. These effects facilitate relaxation, reduces spasms of the larynx, and when using in conjunction with meperidine can reduce the amount of anesthetic needed to administer to supply patients with sufficient anesthesia. Administration of Anileridine is not limited to any one form it can be administered via intravenous, subcutaneous, inhalation, and so forth. It is metabolized by the hepatic system, any overexposure to Anileridine can result in dizziness, perspiration, dry mouth. difficulty with visual field, itching, euphoria, restlessness, nervousness, excitement, and experiencing a feeling of warmth.

## Proteins
Beta-endorphin (POMC, P01189); Mu-type opioid receptor (OPRM1, P35372); Alpha-1A adrenergic receptor (ADRA1A, P35348); D(1A) dopamine receptor (DRD1, P21728); Sodium-dependent noradrenaline transporter (SLC6A2, P23975); Sodium-dependent dopamine transporter (SLC6A3, Q01959); Voltage-dependent calcium channel subunit alpha-2/delta-2 (CACNA2D2, Q9NY47); Neuroendocrine convertase 2 (PCSK2, P16519); Muscarinic acetylcholine receptor M3 (CHRM3, P20309)

## Compounds and other labels in the diagram
Acetylcholine ; Anileridine; Calcium; Dopamine; Norepinephrine; Potassium; Protein; Substance P; γ-Aminobutyric acid

## References
PMID 6104822